The biosynthetic pathways (terpenoids, bitter acid, phenylpropanoids and flavonoid) in the hop
Dissection of Dynamic Transcriptome Landscape of Leaf, Bract, and Lupulin Gland in Hop (Humulus lupulus L.). Ajay Kumar Mishra, et al. Int J Mol Sci. 2020 Jan;21(1):233. PMC6981390, F2

Schematic overview of the biosynthetic pathways (terpenoids, bitter acid, phenylpropanoids and flavonoid) in the hop. The methyl-d-erythritol 4-phosphate (MEP) pathway leading to DMAPP biosynthesis contributes to the bitter acid and terpenoids biosynthesis. Bitter acids are formed from acyl-CoA precursors derived from branched-chain amino acid (BCAA) degradation and MEP pathway. The prenylated chalcones (xanthohumol) biosynthesized via shikimate pathway. The main intermediate compounds are shown with the abbreviation of respective enzymatic steps. Enzyme abbreviations are PAL: phenylalanine ammonia lyase; C4H: cinnamate 4-hydroxylase, 4CL: coumarate coenzyme A ligase, CHS: chalcone synthase, PT: prenyltransferase; OMT: O-methyltransferases; VPS: valerophenone synthase, BCAT: branched chain aminotransferase; F3H: flavanone 3-hydroxylase; F3′H, flavonoid 3′-hydroxylase; DFR, dihydroflavonol 4-reductase; FLS: flavonol synthase; STS: Sesquiterpene synthase; MTS: monoterpene synthases. OMTI and CHS_H1 represent gene isoforms of O-methyltransferases and chalcone synthase genes, respectively in the hop. The movement of metabolic intermediates between cellular compartments is indicated by dashed line.

Text mining of the figure suggests these Homo sapiens genes: BCAT1, KLHL27, STS
